npy8br (ZFIN:ZDB-GENE-980526-208)
Organism: Danio rerio
Type: Gene Ontology causal activity model

Annotated activities:
- npy8br has neuropeptide binding [PMID 23508731]